ZNF652 (Homo sapiens): relations recorded in Comparative Toxicogenomics Database
Pathway Commons computed the links between genes from records about chemicals. Many just mean that two genes share a chemical or a treatment in the cited papers.

ZNF652 has its expression controlled by INS [PMID 28628672]; NOG [PMID 27188386].
ZNF652 is affected by (-)-demecolcine [PMID 23649840]; 17beta-estradiol [PMID 17404688]; 17beta-hydroxy-5alpha-androstan-3-one [PMID 29581250]; 2,3,7,8-tetrachlorodibenzodioxine [PMID 20106945, 21632981]; 2-methylcholine [PMID 21179406]; 2-palmitoylglycerol [PMID 37199045]; 3-isobutyl-1-methyl-7H-xanthine [PMID 28628672]; 4,4'-sulfonyldiphenol [PMID 28628672]; Delta(9)-tetrahydrocannabinol [PMID 29691375]; FR900359 [PMID 37730182]; N(alpha)-methyl-L-tryptophan [PMID 31054353]; Vincristine [PMID 23649840]; aflatoxin B1 [PMID 20106945, 22100608]; all-trans-retinoic acid [PMID 33167477]; amphotericin B [PMID 28534445]; aristolochic acid A [PMID 33212167]; benzo[a]pyrene [PMID 20106945, 21632981, 22316170, 27901495]; benzo[a]pyrene diol epoxide I [PMID 20018196]; benzo[e]pyrene [PMID 30157460]; bisphenol F [PMID 28628672]; butanal [PMID 26079696]; cadmium atom [PMID 35301059]; cadmium dichloride [PMID 26472689]; caffeine [PMID 35688186]; copper(II) sulfate [PMID 19549813].
ZNF652 is affected by crotonaldehyde [PMID 20471460]; cyclosporin A [PMID 21632981, 25562108]; dexamethasone [PMID 28628672]; diazinon [PMID 22964155]; dorsomorphin [PMID 27188386]; doxorubicin [PMID 29803840]; formaldehyde [PMID 20655997, 23649840]; gadodiamide [PMID 20959327]; hydrogen peroxide [PMID 21179406]; indometacin [PMID 28628672]; leflunomide [PMID 28988120]; methapyrilene [PMID 30157460]; methyl methanesulfonate [PMID 23649840]; ochratoxin A [PMID 19287073]; paracetamol [PMID 21420995]; pentanal [PMID 26079696]; phenylmercury acetate [PMID 26272509, 27188386]; progesterone [PMID 17404688]; quercetin [PMID 21632981, 35688186]; valproic acid [PMID 23179753, 24935251, 25192806, 25979313, 28001369, 29154799]; vorinostat [PMID 27188386].